Curated chemical-gene interactions, Comparative Toxicogenomics Database
Organism: organism not stated

The compound binds to protein:
- RARA, RARB (PMID 17436592)

Compound: TAC 101 (MeSH C112689)
